MNXR205961: reaction in the MetaNetX namespace

Reaction: (S)-carnitine (MNXM1105736) + linoleoyl-CoA = CoA (MNXM727276) + O-linoleyl-L-carnitine (MNXM8847)
Mass and charge balanced.
Compounds:
- (S)-carnitine (MNXM1105736; chebi:11060), C7H15NO3, charge 0, SMILES C[N+](C)(C)C[C@@H](O)CC(=O)[O-]
- linoleoyl-CoA (named as in the source reaction)
- CoA (MNXM727276; chebi:57287), C21H32N7O16P3S, charge -4, SMILES CC(C)(COP(=O)([O-])OP(=O)([O-])OC[C@H]1O[C@@H](N2C=NC3=C2N=CN=C3N)[C@H](O)[C@@H]1OP(=O)([O-])[O-])[C@@H](O)C(=O)NCCC(=O)NCCS
- O-linoleyl-L-carnitine (MNXM8847; chebi:84098), C25H45NO4, charge 0, SMILES CCCCC/C=C\C/C=C\CCCCCCCC(=O)O[C@H](CC(=O)[O-])C[N+](C)(C)C

The same reaction in each source database:
- VMH LNLCCPT1: L-Carnitine + linoleic coenzyme A => Coenzyme A + Linoleyl carnitine
- VMH LNLCCPT2: Coenzyme A + Linoleyl carnitine => L-Carnitine + linoleic coenzyme A
- VMH LNLCCPT2rbc: Coenzyme A + Linoleyl carnitine => L-Carnitine + linoleic coenzyme A
- VMH r0438: L-Carnitine + linoleic coenzyme A => Coenzyme A + Linoleyl carnitine
- VMH r0440: L-Carnitine + linoleic coenzyme A => Coenzyme A + Linoleyl carnitine
